Valsartan (JP19/USP/INN)
KEGG drug D00400
Also called: Diovan (TN)

[Properties]
- Formula: C24H29N5O3
- Exact mass: 435.2270
- Mol weight: 435.52

[Efficacy]
- Antihypertensive, Angiotensin II receptor antagonist

[Diseases]
- Hypertension

[Targets]
- AGTR1

[Pathways of the targets]
- Neuroactive ligand-receptor interaction (hsa04080)
- Adrenergic signaling in cardiomyocytes (hsa04261)
- Vascular smooth muscle contraction (hsa04270)
- Renin-angiotensin system (hsa04614)

[Metabolism]
- Enzyme: CYP2C9
- Transporter: SLCO1B1, SLCO1B3, ABCC2

[Class]
- Cardiovascular agent
- DG01925  Renin-angiotensin system inhibitor
- DG01495  Angiotensin II receptor antagonist
- DG03231  Antihypertensive
- DG01495  Angiotensin II receptor antagonist
- Metabolizing enzyme substrate
- DG01642  CYP2C9 substrate
- Transporter substrate
- DG02861  ABCC2 substrate
- DG02856  SLCO1B1 substrate
- DG02932  SLCO1B3 substrate

[Products]
- VALSARTAN (A-S Medication Solutions), VALSARTAN (A-S Medication Solutions), VALSARTAN (A-S Medication Solutions), VALSARTAN (A-S Medication Solutions), VALSARTAN (A-S Medication Solutions), VALSARTAN (A-S Medication Solutions), VALSARTAN (A-S Medication Solutions), VALSARTAN (A-S Medication Solutions), VALSARTAN (ANI Pharmaceuticals), VALSARTAN (Advagen Pharma), VALSARTAN (Alembic Pharmaceuticals Limited), VALSARTAN (Alembic Pharmaceuticals), VALSARTAN (American Health Packaging), VALSARTAN (Amneal Pharmaceuticals LLC), VALSARTAN (Amneal Pharmaceuticals of New York LLC), VALSARTAN (Archis Pharma LLC), VALSARTAN (Ascend Laboratories), VALSARTAN (Aurobindo Pharma Limited), VALSARTAN (AvKARE), VALSARTAN (AvPAK), VALSARTAN (Bryant Ranch Prepack), VALSARTAN (Bryant Ranch Prepack), VALSARTAN (Bryant Ranch Prepack), VALSARTAN (Bryant Ranch Prepack), VALSARTAN (Bryant Ranch Prepack), VALSARTAN (Bryant Ranch Prepack), VALSARTAN (Bryant Ranch Prepack), VALSARTAN (Bryant Ranch Prepack), VALSARTAN (Camber Pharmaceuticals), VALSARTAN (Camber Pharmaceuticals), VALSARTAN (Coupler LLC), VALSARTAN (Direct_Rx), VALSARTAN (Direct_Rx), VALSARTAN (Dr. Reddy's Laboratories Limited), VALSARTAN (Jubilant Cadista Pharmacuticals), VALSARTAN (Laurus Labs Limited), VALSARTAN (Lifsa Drugs LLC), VALSARTAN (Lupin Pharmaceuticals), VALSARTAN (Macleods Pharmaceuticals Limited), VALSARTAN (Mylan Pharmaceuticals), VALSARTAN (Northwind Health Company), VALSARTAN (Northwind Health Company), VALSARTAN (Northwind Health Company), VALSARTAN (Northwind Health Company), VALSARTAN (Northwind Health Company), VALSARTAN (Northwind Health Company), VALSARTAN (Northwind Health Company), VALSARTAN (Ohm Laboratories), VALSARTAN (PD-Rx Pharmaceuticals), VALSARTAN (PD-Rx Pharmaceuticals), VALSARTAN (Proficient Rx LP), VALSARTAN (Proficient Rx LP), VALSARTAN (Proficient Rx LP), VALSARTAN (SQUARE PHARMACEUTICALS LIMITED), VALSARTAN (ScieGen Pharmaceuticals), VALSARTAN (Solco Healthcare US), VALSARTAN (Unichem Pharmaceuticals (USA)), VALSARTAN (Viona Pharmaceuticals), VALSARTAN (Zydus Lifesciences Limited)

[Classification]
- Anatomical Therapeutic Chemical (ATC) classification > C CARDIOVASCULAR SYSTEM > C09 AGENTS ACTING ON THE RENIN-ANGIOTENSIN SYSTEM > C09C ANGIOTENSIN II RECEPTOR BLOCKERS (ARBs), PLAIN > C09CA Angiotensin II receptor blockers (ARBs), plain > C09CA03 Valsartan
- USP drug classification > Cardiovascular Agents > Angiotensin II Receptor Antagonists > Valsartan
- USP drug classification > Kidney Agents > Angiotensin II Receptor Antagonists > Valsartan
- Therapeutic category of drugs in Japan > 2  Agents affecting individual organs > 21  Cardiovascular agents > 214  Antihypertensives > 2149  Others
- Drug groups > Cardiovascular agent > DG01925  Renin-angiotensin system inhibitor > DG01495  Angiotensin II receptor antagonist
- Drug groups > Cardiovascular agent > DG03231  Antihypertensive > DG01495  Angiotensin II receptor antagonist
- Drug groups > Metabolizing enzyme substrate > DG01642  CYP2C9 substrate
- Drug groups > Transporter substrate > DG02861  ABCC2 substrate
- Drug groups > Transporter substrate > DG02856  SLCO1B1 substrate
- Drug groups > Transporter substrate > DG02932  SLCO1B3 substrate
- Drug classes > Cardiovascular agent > DG01495  Angiotensin II receptor antagonist
- Drug classes > Cardiovascular agent > DG03231  Antihypertensive
- Target-based classification of drugs > G Protein-coupled receptors > Rhodopsin family > Angiotensin > AGTR1
- Drugs listed in the Japanese Pharmacopoeia > Chemicals
- New drug approvals in Japan [br08318.html] > Drugs with new active ingredients
- Drug metabolizing enzymes and transporters [br08309.html] > Drug metabolizing enzymes
- Drug metabolizing enzymes and transporters [br08309.html] > Drug transporters

[Comment]
- Therapeutic category: 2149
- ATC code: C09CA03
- Product: D00400<JP/US>
- Product (mixture): D09197<JP/US> D09745<JP/US> D10286<US> D10525<JP>

[Cross-references]
- CAS: 137862-53-4
- PubChem: 7847466
- ChEBI: 9927
- PDB-CCD: U35[PDBj]
- LigandBox: D00400
- J-GLOBAL: J550.722G
